Bupivacaine Action Pathway
Source: PathBank, through Pathway Commons. Organism: Homo sapiens.
Genes (36): ABCC8, ALG10B, ATP1A1, ATP1A2, ATP1A3, ATP1A4, ATP1B1, ATP1B2, ATP1B3, CACNA1A, CACNA1C, CACNA1G, CACNA1H, CACNA2D2, CACNB1, CHRNA4, CHRNB2, FXYD2, GRIN1, GRIN2A, GRIN3A, KCND2, KCNE2, KCNH2, KCNIP2, KCNQ2, KCNQ3, KCNQ4, KCNQ5, ORAI1, SCN10A, SCN1B, SCN5A, SNTA1, SNTB1, SNTB2
Small molecules (3): calcium(2+); potassium(1+); sodium(1+)
The pairs below are inferred automatically from reactions and complexes. Any citations are for those, not for the pair itself.

Network:
Each of ABCC8, KCND2, KCNE2, KCNH2, KCNIP2 catalyses a step that precedes the step catalysed by ATP1A1, ATP1A2, ATP1A3, ATP1A4, ATP1B1, ATP1B2, ATP1B3, FXYD2 [PMID 2430951, 2477373, 2559024, 2838329, 8798450, 8918259 and 64 more].
ALG10B catalyses a step that precedes the step catalysed by ATP1A1, ATP1A2, ATP1A3, ATP1A4, ATP1B1, ATP1B2, ATP1B3, FXYD2.
Each of ATP1A1, ATP1A2, ATP1A3, ATP1A4, ATP1B1, ATP1B2, ATP1B3, FXYD2 catalyses a step that precedes the step catalysed by CHRNA4, CHRNB2, SCN10A, SCN1B, SCN5A [PMID 1309946, 1325650, 2430951, 2477373, 2559024, 2838329 and 51 more]; SNTA1, SNTB1, SNTB2.
Each of CHRNA4, CHRNB2 catalyses a step that precedes the step catalysed by ATP1A1, ATP1A2, ATP1A3, ATP1A4, ATP1B1, ATP1B2, ATP1B3, FXYD2 [PMID 1309946, 1325650, 2430951, 2477373, 2559024, 2838329 and 51 more].
Each of ABCC8, KCND2, KCNE2, KCNH2, KCNIP2 controls transport of the chemical potassium(1+) [PMID 9023774, 9230439, 9452476, 9831708, 10025409, 10219239 and 51 more].
ALG10B controls transport of the chemical potassium(1+).
Each of CACNA1A, CACNB1, GRIN1, GRIN2A, ORAI1 controls transport of the chemical calcium(2+) [PMID 1309948, 2457808, 2844759, 5961668, 6218823, 8107964 and 49 more].
Each of CACNA1C, CACNA2D2 controls transport of the chemical calcium(2+) [PMID 1309948, 2457808, 2844759, 5961668, 6218823, 7641683 and 63 more].
Each of CACNA1G, CACNA1H, GRIN3A, KCNQ2, KCNQ3, KCNQ4, KCNQ5 controls transport of the chemical calcium(2+).
Each of CHRNA4, CHRNB2 controls transport of the chemical sodium(1+) [PMID 1309946, 1325650, 7720699, 8626462, 8987816, 9037075 and 38 more]; potassium(1+); calcium(2+) [PMID 1309948, 2457808, 2844759, 5961668, 6218823, 8107964 and 49 more].
Each of SCN10A, SCN1B, SCN5A controls transport of the chemical sodium(1+) [PMID 1309946, 1325650, 7720699, 8626462, 8987816, 9037075 and 38 more].
Each of SNTA1, SNTB1, SNTB2 controls transport of the chemical sodium(1+).
Found in complexes with one another: ATP1A1, ATP1A2, ATP1A3, ATP1A4, ATP1B1, ATP1B2, ATP1B3, FXYD2 [PMID 14681455, 18075585, 19542013, 21228272, 25772291, 35803952 and 1 more].
Found in complexes with one another: CACNA1A, CACNA2D2, CACNB1.
Found in complexes with one another: GRIN1, GRIN2A, GRIN3A [PMID 14681455, 18184566, 19793963, 22246434, 24386575, 25556790 and 1 more].
Found in complexes with one another: CHRNA4, CHRNB2 [PMID 12202488].
Found in complexes with one another: KCND2, KCNIP2 [PMID 11747815, 14681455].
Found in complexes with one another: SCN10A, SCN1B.